A lipid-related gene of Drosophila melanogaster (LIPID MAPS Proteome Database).

GO function: actin binding (ISS); non-membrane spanning protein tyrosine phosphatase activity (ISS); phosphatidylinositol-3,4,5-trisphosphate 3-phosphatase activity (IGI); phosphoprotein phosphatase activity (IMP); protein serine/threonine phosphatase activity (IMP); protein tyrosine/serine/threonine phosphatase activity (ISS)
GO process: actin cytoskeleton organization (IMP); actin filament organization (IMP); apoptotic process (IMP); autophagy (IMP); cell adhesion (IMP); cell proliferation (IMP); cellular process (IMP); cellular protein localization (IMP); cytoskeleton organization (IMP); dendrite regeneration (IMP); epithelial cell fate determination, open tracheal system (IMP); insulin receptor signaling pathway (IGI); larval development (IMP); larval midgut histolysis (IGI); larval salivary gland morphogenesis (IMP); lipid metabolic process (IMP); lipid storage (IMP); melanotic encapsulation of foreign target (IMP); metamorphosis (IMP); negative regulation of axon regeneration (IMP); negative regulation of cell cycle (TAS); negative regulation of cell growth (NAS); negative regulation of cell size (TAS); negative regulation of growth (TAS); negative regulation of insulin receptor signaling pathway (NAS); negative regulation of multicellular organism growth (IMP); negative regulation of organ growth (IMP); neuron remodeling (IMP); organ morphogenesis (IMP); peptidyl-tyrosine dephosphorylation (ISS); phosphatidylinositol dephosphorylation (NAS); protein dephosphorylation (IMP); regulation of autophagy (IMP); regulation of cell junction assembly (IMP); regulation of cell shape (IMP); regulation of cell size (IMP); regulation of dendrite development (IMP); regulation of establishment of planar polarity (IMP); regulation of hemocyte proliferation (IMP); regulation of multicellular organism growth (IMP); regulation of organ growth (NAS); response to starvation (IMP); rhabdomere development (IMP); somatic muscle development (IMP); tissue development (IMP)
GO component: cytosol (TAS)
Domains: C2 domain; Dual specificity phosphatase, catalytic domain; Protein-tyrosine phosphatase, active site; Protein-tyrosine phosphatase-like; Tensin phosphatase, C2 domain; Tensin phosphatase, lipid phosphatase domain

This is Pten, CG5671 gene product from transcript CG5671-RB (Drosophila melanogaster).